Kinase: ULK1 (unc-51 like autophagy activating kinase 1)
Species: Homo sapiens
Database: PhosphoSitePlus kinase-substrate dataset
Notation: residue and position, then seven residues on each side, with modifiable residues in lower case

Substrates (36):
- AMBRA1 (autophagy and beclin 1 regulator 1): S635 ssSRLELsSSAsPQE (in vivo); S465 SQASVYTsATEGRGF (in vivo)
- ATG101 (autophagy related 101): S203 ITDALGTsVTTTMRR (in vivo); S11 RSEVLEVsVEGRQVE in ATG101 (in vivo)
- ATG13 (autophagy related 13): S355 DTETVSNssEGRAsP (in vivo and in vitro); S389 INQVTLTsLDIPFAM (in vivo)
- ATG14 (autophagy related 14): S29 LARDLVDsVDDAEGL (in vivo)
- ATG16L1 (autophagy related 16 like 1): S278 PAGGLLDsITNIFGR (in vivo and in vitro)
- ATG4B (autophagy related 4B cysteine peptidase): S316 SIAELDPsIAVGFFC in Peptidase_C54 (in vivo and in vitro)
- ATG9A (autophagy related 9A): S761 QsIPRsAsYPCAAPR (in vivo and in vitro); S14 EyQRLEAsysDsPPG (in vivo and in vitro)
- BECN1 (beclin 1): S30 QPLkLDTsFkILDRV (in vivo and in vitro); S337 LVPyGNHsYLESLTD in APG6 (in vivo); S96 MstEsANsFTLIGEA (in vivo); S15 NNSTMQVsFVCQRCS (in vivo); S279 ATFHIWHsGQFGTIN in APG6 (in vivo)
- BNIP3 (BCL2 interacting protein 3): S17 QEESLQGsWVELHFs in BNIP3 (in vitro)
- BNIP3L (BCL2 interacting protein 3 like): S35 PPAGLNssWVELPMN in BNIP3 (in vitro)
- CDC37 (cell division cycle 37, HSP90 cochaperone): S339 HMQRCIDsGLWVPNs in CDC37_C (in vivo and in vitro)
- DENND3 (DENN domain containing 3): S490 ELAPRNSsLRLtDTA (in vivo and in vitro); S472 THRRMVVsMPNLQDI (in vivo and in vitro)
- ENO1 (enolase 1): S282 QLADLyksFIkDyPV in Enolase_C (in vivo and in vitro); S115 ANAILGVsLAVCkAG in Enolase_N (in vitro)
- FBP1 (fructose-bisphosphatase 1): S88 LVMNMLKsSFATCVL in FBPase (in vitro); S63 HLyGIAGsTNVTGDQ in FBPase (in vivo and in vitro)
- FLCN (folliculin): S406 CVRIIPYsSQYEEAY in Folliculin_C (in vivo and in vitro); S537 EDTQkLLsILGAsEE in Folliculin_C (in vivo and in vitro); S542 LLsILGAsEEDNVKL in Folliculin_C (in vivo and in vitro)
- FLII (FLII actin remodeling protein): S64 KLEHLSVsHNNLTTL in LRR_8 (in vivo)
- FUNDC1 (FUN14 domain containing 1): S17 DyEsDDDsyEVLDLT (in vivo and in vitro)
- HK1 (hexokinase 1): S124 NIVHGSGsQLFDHVA in Hexokinase_1 (in vivo and in vitro); S364 TRLGVEPsDDDCVSV in Hexokinase_2 (in vitro)
- MAD1L1 (mitotic arrest deficient 1 like 1): S546 RTKVLHMsLNPTsVA in MAD (in vivo and in vitro)
- NR3C2 (nuclear receptor subfamily 3 group C member 2): S843 NEEKMHQsAMYELCQ in Hormone_recep (in vivo and in vitro)
- PFKM (phosphofructokinase, muscle): S762 yEIDLDTsDHAHLEH (in vivo and in vitro); S74 EATWESVsMMLQLGG in PFK (in vitro)
- PIK3C3 (phosphatidylinositol 3-kinase catalytic subunit type 3): S249 ESsPILTsFELVKVP (in vivo and in vitro)
- PRKN (parkin RBR E3 ubiquitin protein ligase): S108 sLTRVDLsssVLPGD (in vivo and in vitro)
- RB1CC1 (RB1 inducible coiled-coil 1): S986 ELQsLEQsHLkELED (in vivo); S943 EMENIMHsQNCEIKE (in vivo); S1323 EMQNVRTsLIAEQQT (in vivo)
- RIPK1 (receptor interacting serine/threonine kinase 1): T337 ssRsNsAtEQPGSLH (in vitro); S296 YLsQLEEsVEEDVks (in vitro); S335 VPssRsNsAtEQPGS (in vitro); S291 kFRPFYLsQLEEsVE (in vitro); S345 EQPGSLHssQGLGMG (in vitro); S357 GMGPVEEsWFAPSLE (in vivo and in vitro); S389 ANyHLyGsRMDRQTK (in vitro); S320 AVVkRMQsLQLdCVA (in vitro); S333 VAVPssRsNsAtEQP (in vitro); S346 QPGSLHssQGLGMGP (in vitro); S262 YCPREIIsLMKLCWE in PK_Tyr_Ser-Thr (in vitro)
- RPTOR (regulatory associated protein of MTOR complex 1): S792 DKMRRAssYSsLNSL (in vivo and in vitro); S877 HIHQAGGsPPAssts (in vitro); S855 QRVLDtssLtQsAPA (in vivo and in vitro); S859 DtssLtQsAPAsPtN (in vivo and in vitro); S863 LtQsAPAsPtNkGVH (in vitro)
- SDCBP (syndecan binding protein): S60 LsQyMGLsLNEEEIR in Peptidase_M50 (in vivo); S6 __MsLyPsLEDLkVD (in vivo)
- SEC16A (SEC16 homolog A, endoplasmic reticulum export factor): S846 LAQPINFsVSLSNSH (in vivo)
- SEC23A (SEC23 homolog A, COPII component): S207 LQEMLGLskVPLTQA in Sec23_trunk (in vivo and in vitro); T405 FKMGFGGtLEIKTSR in Sec23_BS (in vivo and in vitro)
- SEC23B (SEC23 homolog B, COPII component): S186 SCEGISksYVFRGTk in Sec23_trunk (in vivo and in vitro)
- SESN2 (sestrin 2): S254 NNsGGFEsARDVEAL in PA26 (in vivo); S73 GLEALMSsGRVDNLA in PA26 (in vivo)
- SMCR8 (SMCR8-C9orf72 complex subunit): S400 PSQDRPPsSsLEECP (in vitro); S562 IRFQASIsPPELGET (in vitro); S492 SKsDsQAsLtVPLsP (in vitro); T666 ASRDISktsLDNYSD (in vitro)
- SQSTM1 (sequestosome 1): S349 sskEVDPstGELQsL (in vivo and in vitro); S403 ESLSQMLsMGFsDEG in UBA_5 (in vitro)
- STING1 (stimulator of interferon response cGAMP interactor 1): S366 QEPELLIsGMEkPLP (in vivo and in vitro)
- ULK1 (unc-51 like autophagy activating kinase 1): S317 SHLASPPsLGEMQQL (in vivo)
- YAP1 (Yes1 associated transcriptional regulator): S227 VQQNMMNsASGPLPD (in vivo and in vitro)
